LGALS8-AS1 (Homo sapiens): relations recorded in Comparative Toxicogenomics Database

LGALS8-AS1 is affected by 17beta-estradiol [PMID 31614463]; S-(1,2-dichlorovinyl)-L-cysteine [PMID 35811015]; lipopolysaccharide [PMID 35811015]; sodium arsenite [PMID 29319823].